STK16
Organism: Homo sapiens
Modification: phosphorylation
Protein name: Serine/threonine-protein kinase 16

Substrates and sites (the sources may list a subunit or partner of the modifying enzyme):
1. DRG1: Thr100 [SIGNOR, dbPTM; PMID 18184589]; Thr101 [PhosphoSite]
2. STK16: Thr185 [KEA, PhosphoSite, SIGNOR; PMID 18184589]; Ser197 [KEA, PhosphoSite, SIGNOR; PMID 18184589]; Tyr198 [KEA, PhosphoSite, SIGNOR; PMID 18184589]